Pethidine hydrochloride and levallorphan tartrate
KEGG drug D03855
Also called: Pethilorfan (TN)

## Properties
  Component: Pethidine hydrochloride, Levallorphan tartrate

## Efficacy
  Analgesic

## Interactions
  Drug interaction

## Class
  Analgesic
  DG01984  Opioid analgesics

## Classification
  Anatomical Therapeutic Chemical (ATC) classification > N NERVOUS SYSTEM > N02 ANALGESICS > N02A OPIOIDS > N02AB Phenylpiperidine derivatives > N02AB52 Pethidine, combinations excl. psycholeptics
  Therapeutic category of drugs in Japan > 8  Narcotics > 82  Non-alkaloidal narcotics > 821  Synthetic narcotics > 8219  Others
  Drug groups > Analgesic > DG01984  Opioid analgesics

## Comment
  Therapeutic category: 8219
  ATC code: N02AB52
  Product: D03855<JP>

## Cross-references
  CAS: 8056-47-1
  PubChem: 17397940
